Extracellular ATP signaling and JA signaling in plants
A crosstalk between extracellular ATP and jasmonate signaling pathways for plant defense. Diwaker Tripathi, et al. Plant Signal Behav. 2018;13(5):e1432229. PMC6103277, F1

A proposed model of the interaction between extracellular ATP signaling and JA signaling in plants based on Tripathi et al. (2018). Extracellular ATP, released after cellular damage by pathogen attack, binds to the P2K1 receptor on the plasma membrane. The activated P2K1 receptor turns on extracellular ATP signaling, which directly enhances JA signaling by changing the interaction of the COI1-JAZ1 complex. Eventually, P2K1-mediated ATP signaling induces the defense response against pathogens by crosstalk with the JA-mediated pathway in addition to the ATP-specific pathway. This ATP-activated JA signaling requires the formation of second messengers (Ca2+, ROS, and NO) and is probably a bypass event that occurs before bona fide JA synthesis to prime plant defense responses. TF: transcription factor.
